MNXR148279: Limonoate-D-ring-lactone lactonohydrolase

Reaction: limonoate = limonin + H2O
Not balanced or not checked.
EC numbers: 3.1.1.36 (limonin-D-ring-lactonase)

The same reaction in each source database:
- ModelSEED rxn11989 (Limonoate-D-ring-lactone lactonohydrolase; R03624): H2O + Evodin = H+ + Limonoate
